chlorophyll a biosynthesis II (MetaCyc pathway; reactions matched in BKMS-react)

- 3,8-divinyl protochlorophyllide a 8-vinyl-reductase (NADPH) (EC 1.3.1.75) [Arabidopsis thaliana DVR]: divinyl chlorophyllide a + NADPH + H+ = monovinyl chlorophyllide a + NADP+
   note: natural substrates
   ids: KEGG R06272; MetaCyc RXN-5286; BRENDA BS426337
- chlorophyll synthase (EC 2.5.1.62) [Arabidopsis thaliana CHLG]: H+ + chlorophyllide a + geranylgeranyl diphosphate = geranylgeranyl chlorophyll a + diphosphate
   note: natural substrates
   ids: MetaCyc RXN-7663
- no enzyme assigned: chlorophyll a + NADP+ = tetrahydrogeranylgeranyl chlorophyll a + NADPH + H+
   note: natural substrates
   ids: MetaCyc RXN-7666
- no enzyme assigned: tetrahydrogeranylgeranyl chlorophyll a + NADP+ = dihydrogeranylgeranyl chlorophyll a + NADPH + H+
   note: natural substrates
   ids: MetaCyc RXN-7665
- no enzyme assigned: dihydrogeranylgeranyl chlorophyll a + NADP+ = geranylgeranyl chlorophyll a + NADPH + H+
   note: natural substrates
   ids: MetaCyc RXN-7664
Gene names in square brackets are Swiss-Prot proteins with that EC number.